# Lysosomal Protein Import (LPI)
Organism: Homo sapiens
Source: TCDB, family

Members (3):
- LAMP1, LAMP2, LAMP3